EC 4.99.1.4: sirohydrochlorin ferrochelatase (BRENDA)
Reaction: siroheme + 2 H+ = sirohydrochlorin + Fe2+
Class: Lyases > Other lyases > Sole sub-subclass for lyases that do not belong in the other subclasses
Synonyms: CbiX, CysG, Met8p, More, SirB, sirohydrochlorin ferrochelatase, sirohydrochlorin-ferrochelatase
BRENDA pathways: heme metabolism; vitamin B12 metabolism
KEGG pathways: Biosynthesis of secondary metabolites; Porphyrin metabolism
MetaCyc pathways: cob(II)yrinate a,c-diamide biosynthesis I (early cobalt insertion); siroheme biosynthesis

Schubert, H.L.; Raux, E.; Brindley, A.A.; Leech, H.K.; Wilson, K.S.; Hill, C.P.; Warren, M.J. The structure of Saccharomyces cerevisiae Met8p, a bifunctional dehydrogenase and ferrochelatase (2002), EMBO J., 21, 2068-2075.
Organisms: Saccharomyces cerevisiae
Protein: MET8 (P15807)
Natural substrates and products: sirohydrochlorin + Fe2+ -> siroheme + H+; sirohydrochlorin + Fe2+ -> siroheme + 2 H+ (Met8p catalyzes the final two steps in the biosynthesis of siroheme involving a beta-NAD+-dependent dehydrogenation of precorrin-2 to generate sirohydrochlorin followed by ferrochelation to yield siroheme)
Substrates and products: sirohydrochlorin + Co2+ -> cobalt-sirohydrochlorin + 2 H+; sirohydrochlorin + Fe2+ -> siroheme + 2 H+ (Met8p structure, bifunctional Met8p catalyzes the final two steps in the biosynthesis of siroheme involving a beta-NAD+-dependent dehydrogenation of precorrin-2 to generate sirohydrochlorin followed by ferrochelation to yield siroheme, both catalytic activities share a single active site, Asp-141 functions as a general base and plays an essential role in both dehydrogenase and chelatase processes)
Specific activity: 0.0311 µmol/min/mg (wild-type Met8p)
Variants: D141A (mutant of bifunctional Met8p is completely inactive as both dehydrogenase and ferrochelatase); G22D (mutant of bifunctional Met8p is completely inactive as dehydrogenase, but functions as ferrochelatase); H237A (mutant of bifunctional Met8p is active as both dehydrogenase and ferrochelatase)
Subunits: homodimer (three structural domains per monomer, domain structure)
pH optimum: 8 (assay at)
Crystal structure: X-ray crystal structure of Met8p, hanging drop method
Cloning: MET8 gene
Purification: recombinant Met8p
Names used: Met8p (Saccharomyces cerevisiae); Met8p is a class 2 chelatase

Raux, E.; Leech, H.K.; Beck, R.; Schubert, H.L.; Santander, P.J.; Roessner, C.A.; Scott, A.I.; Martens, J.H.; Jahn, D.; Thermes, C.; Rambach, A.; Warren, M.J. Identification and functional analysis of enzymes required for precorrin-2 dehydrogenation and metal ion insertion in the biosynthesis of sirohaem and cobalamin in Bacillus megaterium (2003), Biochem. J., 370, 505-516.
Organisms: Priestia megaterium, Priestia megaterium DSM 509
Protein: strain DSM509 [Priestia megaterium, Priestia megaterium DSM 509]
Natural substrates and products: sirohydrochlorin + Fe2+ -> siroheme + 2 H+ (SirB is responsible for the final step in siroheme synthesis) [Priestia megaterium, Priestia megaterium DSM 509]
Substrates and products: precorrin-2 + Co2+ -> cobalt-precorrin-2 + 2 H+ (SirB, much lower specific activity than with sirohydrochlorin) [Priestia megaterium, Priestia megaterium DSM 509]; sirohydrochlorin + Co2+ -> cobalt-sirohydrochlorin + 2 H+ (SirB, lower specificity for cobalt than for iron) [Priestia megaterium, Priestia megaterium DSM 509]; sirohydrochlorin + Fe2+ -> siroheme + 2 H+ (SirB, monofunctional ferrochelatase, higher specificity for iron over cobalt) [Priestia megaterium, Priestia megaterium DSM 509]
Specific activity: 0.0034 µmol/min/mg (pH 8, cobaltochelation of precorrin-2) [Priestia megaterium]; 0.337 µmol/min/mg (pH 8, cobaltochelation of sirohydrochlorin) [Priestia megaterium]
Localisation: soluble (recombinant SirB) [Priestia megaterium]
Subunits: monomer (1 * 33000, SDS-PAGE) [Priestia megaterium]
Molecular weight: 33000 Da (1 * 33000, SDS-PAGE) [Priestia megaterium]
pH optimum: 8 (assay at) [Priestia megaterium]
Cloning: sirB, expression in Escherichia coli BL21(DE3)pLysS, sirA,B,C operon, amino acid sequence [Priestia megaterium]
Purification: recombinant SirB [Priestia megaterium]
Names used: SirB (Bacillus megaterium) [Priestia megaterium]

Schubert, H.L.; Raux, E.; Matthews, M.A.; Phillips, J.D.; Wilson, K.S.; Hill, C.P.; Warren, M.J. Structural diversity in metal ion chelation and the structure of uroporphyrinogen III synthase (2002), Biochem. Soc. Trans., 30, 595-600.
Organisms: Saccharomyces cerevisiae
Reaction and mechanism: siroheme + 2 H+ = sirohydrochlorin + Fe2+ (the enzyme from Pseudomonas chloroaphis contains Ca2+ and protoheme IX, the iron of which must be in the form Fe2+ for activity, the enzyme exhibits a strong preference for aliphatic aldoximes, such as butyraldoxime and acetaldoxime, over aromatic aldoximes, such as pyridine-2-aldoxime, which is a poor substrate, no activity was found with the aromatic aldoximes benzaldoxime and pyridine-4-aldoxime, mechanism)
Natural substrates and products: sirohydrochlorin + Fe2+ -> siroheme + 2 H+ (Met8p catalyzes ferrochelation during the biosynthesis of siroheme)
Substrates and products: sirohydrochlorin + Fe2+ -> siroheme + 2 H+ (Met8p catalyzes ferrochelation during the synthesis of siroheme, both ferrochelation and NAD+-dependent dehydrogenation of preccorin-2 to produce sirohydrochlorin take place in a single bifunctional active site, Asp-141 participates in both catalytic reactions, which are not linked mechanistically, mechanism)
Variants: D141A (mutant of bifunctional Met8p is devoid of both dehydrogenase and ferrochelatase activities); G22D (mutant of bifunctional Met8p is completely inactive as NAD+-dependent dehydrogenase, but functions as ferrochelatase)
Subunits: homodimer (each monomer is composed of three functional domains, domain structure)
Crystal structure: X-ray crystal structure of Met8p
Names used: Met8p (Saccharomyces cerevisiae); member of the class 2 chelatases

Stroupe, M.E.; Leech, H.K.; Daniels, D.S.; Warren, M.J.; Getzoff, E.D. CysG structure reveals tetrapyrrole-binding features and novel regulation of siroheme biosynthesis (2003), Nat. Struct. Biol., 10, 1064-1073.
Organisms: Salmonella enterica
Natural substrates and products: sirohydrochlorin + Fe2+ -> siroheme + 2 H+ (CysG, siroheme biosynthesis; product: sulfur metabolism depends on siroheme)
Substrates and products: sirohydrochlorin + Co2+ -> cobalt-sirohydrochlorin + 2 H+; sirohydrochlorin + Fe2+ -> siroheme + 2 H+ (CysG structure, the multifunctional siroheme synthase CysG synthesizes siroheme from uroporphyrinogen III, CysG contains two structurally independent modules: a bismethyltransferase and a dual-function dehydrogenase-chelatase)
Specific activity: 0.0138 µmol/min/mg (S128D mutant CysG, cobalt chelation of sirohydrochlorin); 0.0656 µmol/min/mg (wild-type CysG, cobalt chelation of sirohydrochlorin); 0.243 µmol/min/mg (S128A mutant CysG, cobalt chelation of sirohydrochlorin)
Post-translational modification: phosphoprotein (CysG, phosphorylation of Ser-128, plays a regulatory role)
Variants: S128A (mutant has higher cobalt chelatase activity than wild-type CysG with sirohydrochlorin as substrate); S128D (mutant has lower cobalt chelatase activity than wild-type CysG with sirohydrochlorin as substrate)
Subunits: homodimer
Crystal structure: X-ray crystal structure of CysG
Names used: CysG (Salmonella enterica)

Raux-Deery, E.; Leech, H.K.; Nakrieko, K.A.; McLean, K.J.; Munro, A.W.; Heathcote, P.; Rigby, S.E.; Smith, A.G.; Warren, M.J. Identification and characterization of the terminal enzyme of siroheme biosynthesis from Arabidopsis thaliana: a plastid-located sirohydrochlorin ferrochelatase containing a 2FE-2S center (2005), J. Biol. Chem., 280, 4713-4721.
Organisms: Arabidopsis thaliana
Natural substrates and products: sirohydrochlorin + Fe2+ -> siroheme + H+
Substrates and products: sirohydrochlorin + Co2+ -> cobalt-sirohydrochlorin + H+ (pH 8.0); sirohydrochlorin + Fe2+ -> siroheme + H+ (pH 8.0)
Metals and ions: Co2+ (inactivates the enzyme at high concentrations); Fe2+ (inactivates the enzyme at high concentrations)
Inhibitors (-): Co2+ (inactivates the enzyme at high concentrations); Fe2+ (inactivates the enzyme at high concentrations)
KM: it is not possible to measure an accurate KM value for the metals as at low concentration of metal the assay is not sensitive enough, whereas at higher metal ion concentrations the enzyme is inactivated
Specific activity: 0.0054 µmol/min/mg (isolated recombinant enzyme, with ferrous iron as substrate); 0.0485 µmol/min/mg (isolated recombinant enzyme, with cobalt as substrate)
Localisation: chloroplast
Cloning: expression in Escherichia coli
Purification: recombinant protein
Names used: sirohydrochlorin ferrochelatase

Lobo, S.A.; Brindley, A.; Warren, M.J.; Saraiva, L.M. Functional characterization of the early steps of tetrapyrrole biosynthesis and modification in Desulfovibrio vulgaris Hildenborough (2009), Biochem. J., 420, 317-325.
Organisms: no activity in Desulfovibrio vulgaris
Organism: gene cysG

Romao, C.V.; Ladakis, D.; Lobo, S.A.; Carrondo, M.A.; Brindley, A.A.; Deery, E.; Matias, P.M.; Pickersgill, R.W.; Saraiva, L.M.; Warren, M.J. Evolution in a family of chelatases facilitated by the introduction of active site asymmetry and protein oligomerization (2011), Proc. Natl. Acad. Sci. USA, 108, 97-102.
Organisms: Priestia megaterium
Natural substrates and products: sirohydrochlorin + Fe2+ -> siroheme + H+
Names used: SirB

Saha, K.; Webb, M.E.; Rigby, S.E.; Leech, H.K.; Warren, M.J.; Smith, A.G. Characterization of the evolutionarily conserved iron-sulfur cluster of sirohydrochlorin ferrochelatase from Arabidopsis thaliana (2012), Biochem. J., 444, 227-237.
Organisms: Arabidopsis thaliana
Natural substrates and products: sirohydrochlorin + Fe2+ -> siroheme + H+
Cofactors: 4Fe-4S-center
Metals and ions: Fe2+ (contains 1.93 mol Fe2+ per mol of protein)
Specific activity: 33.25 µmol/min/mg (mutant enzyme C199A, in 20 mM Tris/HCl (pH 8.0) and 10 mM NaCl, at 23°C); 36.08 µmol/min/mg (mutant enzyme C213A, in 20 mM Tris/HCl (pH 8.0) and 10 mM NaCl, at 23°C); 38.5 µmol/min/mg (wild type enzyme, in 20 mM Tris/HCl (pH 8.0) and 10 mM NaCl, at 23°C); 43 µmol/min/mg (mutant enzyme C219A, in 20 mM Tris/HCl (pH 8.0) and 10 mM NaCl, at 23°C); 44.67 µmol/min/mg (mutant enzyme C135A, in 20 mM Tris/HCl (pH 8.0) and 10 mM NaCl, at 23°C); 55.17 µmol/min/mg (mutant enzyme C210A, in 20 mM Tris/HCl (pH 8.0) and 10 mM NaCl, at 23°C)
Localisation: chloroplast
Source tissue: leaf
Variants: C135A (the mutant shows increased specific activity compared to the wild type enzyme); C199A (the mutant shows reduced specific activity compared to the wild type enzyme); C210A (the mutant shows increased specific activity compared to the wild type enzyme); C213A (the mutant shows reduced specific activity compared to the wild type enzyme); C219A (the mutant shows increased specific activity compared to the wild type enzyme)
Subunits: homodimer (2 * 18600, estimated from SDS-PAGE)
Molecular weight: 18600 Da (2 * 18600, estimated from SDS-PAGE); 36010 Da (calculated from gel filtration)
Cloning: expressed in Escherichia coli BL21(DE3) cells
Purification: Ni-NTA column chromatography
Names used: SirB

Bali, S.; Rollauer, S.; Roversi, P.; Raux-Deery, E.; Lea, S.M.; Warren, M.J.; Ferguson, S.J. Identification and characterization of the missing terminal enzyme for siroheme biosynthesis in alpha-proteobacteria (2014), Mol. Microbiol., 92, 153-163.
Organisms: Paracoccus pantotrophus
Natural substrates and products: sirohydrochlorin + Fe2+ -> siroheme + H+
Subunits: x * 20000, SDS-PAGE
Molecular weight: 20000 Da (x * 20000, SDS-PAGE)
Crystal structure: sitting drop vapor diffusion method, using in 0.2 M imidazole malate pH 5.5, 24% (w/v) PEG 600 at a ratio of 50:50 ratio of protein : mother liquor and 10% ethylene glycol
Cloning: expressed in Escherichia coli BL21 codonplus (RIPL) cells
Purification: chelating Sepharose column chromatography
Names used: CbiX; CysG; Met8p; SirB; sirohydrochlorin-ferrochelatase

Garai, S.; Joshi, N.C.; Tripathy, B.C. Phylogenetic analysis and photoregulation of siroheme biosynthesis genes uroporphyrinogen III methyltransferase and sirohydrochlorin ferrochelatase of Arabidopsis thaliana (2016), Physiol. Mol. Biol. Plants, 22, 351-359 .
Organisms: Arabidopsis thaliana
Protein: SIRB (Q84JH7)
Expression: up-regulated (expression of both uroporphyrinogen III methyl transferase (UPM1) and sirohydrochlorin ferrochelatase is minimal in etiolated seedlings and is upregulated in light)
Source tissue: leaf (predominant expression); gene expression is found in all tissues analyzed; seedling (expression of both uroporphyrinogen III methyl transferase (UPM1) and sirohydrochlorin ferrochelatase is minimal in etiolated seedlings and is upregulated in light)
Names used: SirB